Organism: Shewanella loihica (strain ATCC BAA-1088 / PV-4)

Sub-pathway: D-glyceraldehyde 3-phosphate and acetaldehyde from 2-deoxy-alpha-D-ribose 1-phosphate
Step 1 of 2: Phosphopentomutase, gene deoB (Shew_2813), UniProt A3QGT1, EC 5.4.2.7
  2-deoxy-alpha-D-ribose 1-phosphate = 2-deoxy-D-ribose 5-phosphate [RHEA:27658]
  alpha-D-ribose 1-phosphate = D-ribose 5-phosphate [RHEA:18793]
  Cofactors: Mn(2+)
  Location: Cytoplasm
  Evidence for the pathway: by sequence model
Step 2 of 2: Deoxyribose-phosphate aldolase, gene deoC (Shew_2815), UniProt A3QGT3, EC 4.1.2.4
  2-deoxy-D-ribose 5-phosphate = D-glyceraldehyde 3-phosphate + acetaldehyde [RHEA:12821]
  Location: Cytoplasm
  Evidence for the pathway: by sequence model

Pathway: 2-deoxy-D-ribose 1-phosphate degradation (carbohydrate degradation) in Shewanella loihica (strain ATCC BAA-1088 / PV-4).
